synpo2la (ZFIN:ZDB-GENE-090828-4)
GO-CAM causal activity model. Organism: Danio rerio.

Annotated activities:
- synpo2la acts causally upstream of or within cardiac muscle tissue development [mutant phenotype: PMID 20215401]
- synpo2la acts causally upstream of or within skeletal muscle tissue development [mutant phenotype: PMID 20215401]